Relations of Homo sapiens LTC4S in Comparative Toxicogenomics Database, through Pathway Commons
Gene-to-gene relations here were derived automatically, often by joining two papers through a shared chemical. They need not mean that one gene acts on the other.

LTC4S catalyses a step that precedes the step catalysed by ABCC1 [PMID 2753893, 7937884, 8052639, 10064732, 10666225, 11306701]; IL5 [PMID 9378992, 10666225].
LTC4S changes the state of ABCC1 [PMID 10666225, 15628876]; CYSLTR1 [PMID 8384568, 10391245, 10462554, 10666225, 10825389, 11996896 and 1 more]; CYSLTR2 [PMID 10666225, 11093801].
LTC4S controls production of leukotriene C4 [PMID 7937884, 8052639, 10666225].
LTC4S has its expression controlled by TGFB1 [PMID 30165855]; TLR4 [PMID 12574384].
LTC4S has its state changed by CYP1A2 [PMID 1302044, 16083514, 31132250]; CYP2E1 [PMID 1302044, 16083514].
LTC4S is affected by 17beta-estradiol [PMID 30165855, 31614463]; Aflatoxin B2 alpha [PMID 30157460]; Arsenic Trioxide [PMID 15761015, 20458559]; bucladesine [PMID 16083514]; colforsin daropate hydrochloride [PMID 16083514]; dexamethasone [PMID 12891383]; etazolate [PMID 16083514]; lipopolysaccharide [PMID 12574384, 21461237]; parthenolide [PMID 12574384]; rolipram [PMID 16083514]; sodium arsenite [PMID 29301061]; theophylline [PMID 16083514]; valproic acid [PMID 29154799].